Organisms with evidence: not recorded in this copy
Source: MetaCyc

Reactions in order:
1. reaction without a stored equation
2. reaction without a stored equation
3. reaction without a stored equation
4. reaction without a stored equation
5. reaction without a stored equation
6. reaction without a stored equation
7. reaction without a stored equation
8. reaction without a stored equation

This is the pathway 2-allylmalonyl-CoA biosynthesis

Identifier: PWY-8427
Synonyms: 2-allylmalonyl-CoA biosynthesis,2-carboxypent-4-enoyl-CoA biosynthesis
Pathway class: Generation of Precursor Metabolites and Energy
Expected taxonomic range: Streptomycetaceae
